Pathway figure: Metabolic and immunoregulatory treatment strategies targeting AAs
Paper: Demystifying metabolic‒immune crosstalk: how amino acid metabolic reprogramming shapes the malignant phenotype and macrophage polarization of biliary and pancreatic tumors. Jinglei Zhang, et al. Int J Biol Sci. 2025;21(15). PMC12631177, F3
Possible Homo sapiens genes, matched automatically to the figure's text: IDS, SLC1A5, KRAS, OTC, SLC7A8, ASL, GLS, ROS1, RIPK3, RIPK1

Caption: Metabolic and immunoregulatory treatment strategies targeting AAs. (a) A ferroptosis therapy with enhanced IDS endocytosis. The IDS loaded with V9302 enters the cells through endocytosis. The V9302 released by IDS can downregulate Gln metabolism reprogramming by inhibiting SLC1A5 and further stimulate the uptake of IDS by inducing KRAS-mediated macropinocytosis. The enhanced endocytosis resulting from the synergistic action of Gln and V9302 enables efficient delivery of iron and BSO to tumor cells, achieving tumor ferroptosis therapy. (b) Curcumin combined with GEM therapy. Curcumin can enhance the efficacy of GEM by downregulating the SLC7A8/Gln pathway. (c) Tumor starvation therapy. Normal cells synthesize Arg through the urea cycle, but many cancer cells lack ASS1 and rely on exogenous Arg to maintain metabolic energy. ADI-PEG 20 can decompose Arg in the blood, blocking the synthesis of proteins in tumor cells by downregulating Arg, while having no effect on normal cells. (d) A novel metal-polyphenolic-based multifunctional nanomedicine. This innovative formulation contained Pluronic F127-stabilized ferric ion-crosslinked EGCG nanoparticles loaded with the GLS-1 inhibitor BPTES and DOX. It can enhance ROS therapeutic sensitivity by decreasing GSH production in tumor cells, synergize with DOX to exacerbate DNA damage, promote apoptosis, and significantly inhibit tumor cell proliferation. (e) A biomimetic nano-system. R-CM@MSN@BC integrates mesoporous organosilicon nanoparticles with ROS-responsive diselenide bonds for controlled release of the Gln metabolism inhibitor BPTES and the photosensitizer Ce6. Upon laser irradiation, R-CM@MSN@BC executed both photodynamic and Gln-metabolic therapies, inducing necroptosis in tumor cells and triggering significant immunogenic cell death. R-CM@MSN@BC remodels the tumor immune microenvironment by increasing M1-like TAM polarization, reducing M2-like TAMs infiltration and T-cell depletion. (IDS: iron-delivery system; BSO: buthionine-sulfoximine; Gln: glutamine; Glu: glutamate; GLS: glutaminase; GS: glutamine synthetase; SLC: solute carrier; GSH: glutathione; ROS: reactive oxygen species; DNA: deoxyribonucleic acid; KRAS: Kirsten rat sarcoma viral oncogene homolog; IDH: isocitrate dehydrogenase; GEM: gemcitabine; Arg: Arginine; ASS: argininosuccinate synthase; ASL: argininosuccinate lyase; ARG: arginase; Orn: ornithine; ADI-PGE20: pegylated arginine deiminase; OTC: ornithine transcarbamylase; TAMs: tumor-associated macrophages; BPTES: bis-2-(5-phenylacetamino-1,3,4-thiadiazole-2-yl) ethyl sulfide; EGCG: epigallocatechin gallate; DOX: doxorubicin; Fe-DBEF: novel metal-polyphenolic-based multifunctional nanomedicine; RIPK: receptor interacting protein kinase)
